ModelSEED biochemistry: EC 3.5.4 (part 1 of 2)

116 reactions.

rxn04779 | R06970 | H2O + H+ + Cyromazine => NH3 + N-Cyclopropylammeline | EC 3.5.4.-; KEGG R06970; MetaCyc RXN-8018; also called N-cyclopropylmelamine deaminase
rxn04780 | R06971 | H2O + H+ + N-Cyclopropylammeline => NH3 + N-Cyclopropylammelide | EC 3.5.4.-; KEGG R06971; MetaCyc RXN-8019; also called N-cyclopropylammeline deaminase
rxn04781 | R06972 | H2O + H+ + N-Cyclopropylammelide <=> Cyanuric acid + Cyclopropylamine | EC 3.5.4.-; KEGG R06972; MetaCyc RXN-8020; also called N-cyclopropylammelide alkylamino hydrolase
rxn10506 | 2,5-diamino-6-ribitylamino-4(3H)-pyrimidinone 5'-phosphate deaminase | NH3 + 5-Amino-6--5-phosphoribitylaminouracil => H2O + H+ + 2,5-diamino-6-ribitylamino-4(3H)-pyrimidinone 5'-phosphate | EC 3.5.4.-; KEGG R09377; MetaCyc RXN-10058; BiGG DRTPPD; Rhea 26140, 26141, 26142, 26143; also called 2,5-diamino-6-(5-phospho-D-ribitylamino)pyrimidin-4(3H)-one 2-aminohydrolase; 2,5-diamino-6-(5-phosphoribitylamino)pyrimidin-4(3H)-one deaminase
rxn16216 | 2,5-diamino-6-(5-phospho-D-ribitylamino)pyrimidin-4(3H)-one 2-aminohydrolase | NH3 + 5-Amino-6--5-phosphoribitylaminouracil => H2O + H+ + 2,5-diamino-6-ribitylamino-4(3H)-pyrimidinone 5'-phosphate | EC 3.5.4.-; KEGG R09377; MetaCyc RXN-10058; BiGG DRTPPD; Rhea 26140, 26141, 26142, 26143; also called 2,5-diamino-6-(5-phosphoribitylamino)pyrimidin-4(3H)-one deaminase; 2,5-diamino-6-ribitylamino-4(3H)-pyrimidinone 5'-phosphate deaminase; obsolete duplicate of rxn10506
rxn20184 | MCHMBARK-RXN.c | H2O + methenyl-tetrahydrosarcinapterin <=> H+ + 5-formyl-H4SPT | EC 3.5.4.-; MetaCyc MCHMBARK-RXN
rxn25976 | RXN0-1081.c | H2O + H+ + tRNA-Arg-adenosine34 <=> NH3 + tRNA-Arg-inosine34 | EC 3.5.4.-; MetaCyc RXN0-1081
rxn37808 | RXN0-1081.d | H2O + H+ + tRNA-Arg-adenosine34 <=> NH3 + tRNA-Arg-inosine34 | EC 3.5.4.-; MetaCyc RXN0-1081; obsolete duplicate of rxn25976
rxn42899 | benzene-1,4-diol synthase | H2O + H+ + p-Aminophenol => NH3 + Quinol | EC 3.5.4.-; dG'0 -4.6 +/- 0.6 kcal/mol (eQuilibrator); MetaCyc RXN-13560
rxn00717 | Cytosine aminohydrolase | H2O + H+ + Cytosine => NH3 + Uracil | EC 3.5.4.1; dG'0 -6.5 +/- 0.6 kcal/mol (eQuilibrator); KEGG R00974; MetaCyc CYTDEAM-RXN; BiGG CSND, FCY1; Rhea 20605, 20606, 20607, 20608; also called Cytosine deaminase; cytosine deaminase; isocytosine deaminase
rxn01025 | 5-Methylcytosine aminohydrolase | H2O + H+ + 5-Methylcytosine => NH3 + Thymine | EC 3.5.4.1; dG'0 -3.4 +/- 0.7 kcal/mol (eQuilibrator); KEGG R01411; MetaCyc RXN-14197; BiGG MCSNAH1r; Rhea 30759, 30760, 30761, 30762
rxn02090 | Creatinine iminohydrolase | H2O + H+ + Creatinine => NH3 + N-Methylhydantoin | EC 3.5.4.1, 3.5.4.21; KEGG R02922; MetaCyc CREATININE-DEAMINASE-RXN; Rhea 12681, 12682, 12683, 12684; also called creatinine deaminase; creatinine desiminase; creatinine hydrolase
rxn07058 | R06137 | H2O + Cyclic amidines <=> NH3 + Cyclic amide | EC 3.5.4.1, 3.5.4.11, 3.5.4.12, 3.5.4.13, 3.5.4.14, 3.5.4.15, 3.5.4.17, 3.5.4.18, 3.5.4.2, 3.5.4.20, 3.5.4.21, 3.5.4.23, 3.5.4.24, 3.5.4.3, 3.5.4.4, 3.5.4.5, 3.5.4.6, 3.5.4.7, 3.5.4.8; KEGG R06137; not balanced as written (CPDFORMERROR)
rxn29997 | Cytosine deaminase | H2O + H+ + Cytosine => NH3 + Uracil | EC 3.5.4.1; dG'0 -6.5 +/- 0.6 kcal/mol (eQuilibrator); KEGG R00974; MetaCyc CYTDEAM-RXN; BiGG CSND, FCY1; Rhea 20605, 20606, 20607, 20608; also called Cytosine aminohydrolase; cytosine aminohydrolase; isocytosine deaminase; obsolete duplicate of rxn00717
rxn00926 | Adenine aminohydrolase | H2O + H+ + Adenine => NH3 + HYXN | EC 3.5.4.2; dG'0 -5.6 +/- 0.4 kcal/mol (eQuilibrator); KEGG R01244; MetaCyc ADENINE-DEAMINASE-RXN; BiGG AAH1_3, ADD; Rhea 23688, 23689, 23690, 23691; also called ADase; Adenosine deaminase; adenase; adenine aminase
rxn29986 | adenine deaminase | H2O + H+ + Adenine => NH3 + HYXN | EC 3.5.4.2; dG'0 -5.6 +/- 0.4 kcal/mol (eQuilibrator); KEGG R01244; MetaCyc ADENINE-DEAMINASE-RXN; BiGG AAH1_3, ADD; Rhea 23688, 23689, 23690, 23691; also called ADase; Adenine aminohydrolase; Adenosine deaminase; adenase; obsolete duplicate of rxn00926
rxn01225 | Guanine aminohydrolase | H2O + H+ + Guanine <=> NH3 + XAN | EC 3.5.4.3; KEGG R01676; MetaCyc GUANINE-DEAMINASE-RXN; BiGG GUAD, GUADr; Rhea 14665, 14666, 14667, 14668; also called GAH; Guanine deaminase; guanase; guanine aminase
rxn30031 | guanine deaminase | H2O + H+ + Guanine <=> NH3 + XAN | EC 3.5.4.3; KEGG R01676; MetaCyc GUANINE-DEAMINASE-RXN; BiGG GUAD, GUADr; Rhea 14665, 14666, 14667, 14668; also called GAH; Guanine aminohydrolase; guanase; guanine aminase; obsolete duplicate of rxn01225, rxn33243, rxn33245, rxn33250, rxn33251, rxn33256
rxn33243 | Guanine deaminase | H2O + H+ + Guanine <=> NH3 + XAN | EC 3.5.4.3; KEGG R01676; MetaCyc GUANINE-DEAMINASE-RXN; BiGG GUAD, GUADr; Rhea 14665, 14666, 14667, 14668; also called GAH; Guanine aminohydrolase; guanase; guanine aminase; obsolete duplicate of rxn01225, rxn30031, rxn33245, rxn33250, rxn33251, rxn33256
rxn33245 | Guanine deaminase | H2O + H+ + Guanine <=> NH3 + XAN | EC 3.5.4.3; KEGG R01676; MetaCyc GUANINE-DEAMINASE-RXN; BiGG GUAD, GUADr; Rhea 14665, 14666, 14667, 14668; also called GAH; Guanine aminohydrolase; guanase; guanine aminase; obsolete duplicate of rxn01225, rxn30031, rxn33243, rxn33250, rxn33251, rxn33256
rxn33250 | Guanine deaminase | H2O + H+ + Guanine <=> NH3 + XAN | EC 3.5.4.3; KEGG R01676; MetaCyc GUANINE-DEAMINASE-RXN; BiGG GUAD, GUADr; Rhea 14665, 14666, 14667, 14668; also called GAH; Guanine aminohydrolase; guanase; guanine aminase; obsolete duplicate of rxn01225, rxn30031, rxn33243, rxn33245, rxn33251, rxn33256
rxn33251 | Guanine deaminase | H2O + H+ + Guanine <=> NH3 + XAN | EC 3.5.4.3; KEGG R01676; MetaCyc GUANINE-DEAMINASE-RXN; BiGG GUAD, GUADr; Rhea 14665, 14666, 14667, 14668; also called GAH; Guanine aminohydrolase; guanase; guanine aminase; obsolete duplicate of rxn01225, rxn30031, rxn33243, rxn33245, rxn33250, rxn33256
rxn33256 | Guanine deaminase | H2O + H+ + Guanine <=> NH3 + XAN | EC 3.5.4.3; KEGG R01676; MetaCyc GUANINE-DEAMINASE-RXN; BiGG GUAD, GUADr; Rhea 14665, 14666, 14667, 14668; also called GAH; Guanine aminohydrolase; guanase; guanine aminase; obsolete duplicate of rxn01225, rxn30031, rxn33243, rxn33245, rxn33250, rxn33251
rxn01137 | Adenosine aminohydrolase | H2O + H+ + Adenosine => NH3 + Inosine | EC 3.5.4.4; dG'0 -3.5 +/- 0.6 kcal/mol (openTECR); KEGG R01560; MetaCyc ADENODEAMIN-RXN; BiGG AAH1_1, ADA; Rhea 24408, 24409, 24410, 24411; also called Adenosine deaminase; adenosine deaminase; deoxyadenosine deaminase
rxn01858 | Deoxyadenosine aminohydrolase | H2O + H+ + Deoxyadenosine => NH3 + Deoxyinosine | EC 3.5.4.4; dG'0 -4.0 +/- 1.5 kcal/mol (dGPredictor); KEGG R02556; MetaCyc ADDALT-RXN; BiGG AAH1_2, DADA; Rhea 28190, 28191, 28192, 28193; also called Adenosine deaminase; Deoxyadenosine deaminase
rxn29985 | Adenosine deaminase | H2O + H+ + Adenosine => NH3 + Inosine | EC 3.5.4.4; dG'0 -3.5 +/- 0.6 kcal/mol (openTECR); KEGG R01560; MetaCyc ADENODEAMIN-RXN; BiGG AAH1_1, ADA; Rhea 24408, 24409, 24410, 24411; also called Adenosine aminohydrolase; adenosine aminohydrolase; deoxyadenosine deaminase; obsolete duplicate of rxn01137, rxn30598, rxn31888, rxn31938, rxn31940, rxn31942
rxn30004 | Deoxyadenosine deaminase | H2O + H+ + Deoxyadenosine => NH3 + Deoxyinosine | EC 3.5.4.4; dG'0 -4.0 +/- 1.5 kcal/mol (dGPredictor); KEGG R02556; MetaCyc ADDALT-RXN; BiGG AAH1_2, DADA; Rhea 28190, 28191, 28192, 28193; also called Adenosine deaminase; Deoxyadenosine aminohydrolase; obsolete duplicate of rxn01858, rxn30597, rxn32203, rxn32204
rxn30597 | ADDALT-RXN | H2O + H+ + Deoxyadenosine => NH3 + Deoxyinosine | EC 3.5.4.4; dG'0 -4.0 +/- 1.5 kcal/mol (dGPredictor); KEGG R02556; MetaCyc ADDALT-RXN; BiGG AAH1_2, DADA; Rhea 28190, 28191, 28192, 28193; also called Adenosine deaminase; Deoxyadenosine aminohydrolase; Deoxyadenosine deaminase; obsolete duplicate of rxn01858, rxn30004, rxn32203, rxn32204
rxn30598 | ADENODEAMIN-RXN | H2O + H+ + Adenosine => NH3 + Inosine | EC 3.5.4.4; dG'0 -3.5 +/- 0.6 kcal/mol (openTECR); KEGG R01560; MetaCyc ADENODEAMIN-RXN; BiGG AAH1_1, ADA; Rhea 24408, 24409, 24410, 24411; also called Adenosine aminohydrolase; Adenosine deaminase; adenosine aminohydrolase; adenosine deaminase; obsolete duplicate of rxn01137, rxn29985, rxn31888, rxn31938, rxn31940, rxn31942
rxn31888 | Adenosine deaminase | H2O + H+ + Adenosine => NH3 + Inosine | EC 3.5.4.4; dG'0 -3.5 +/- 0.6 kcal/mol (openTECR); KEGG R01560; MetaCyc ADENODEAMIN-RXN; BiGG AAH1_1, ADA; Rhea 24408, 24409, 24410, 24411; also called Adenosine aminohydrolase; adenosine aminohydrolase; deoxyadenosine deaminase; obsolete duplicate of rxn01137, rxn29985, rxn30598, rxn31938, rxn31940, rxn31942
rxn31938 | Adenosine deaminase | H2O + H+ + Adenosine => NH3 + Inosine | EC 3.5.4.4; dG'0 -3.5 +/- 0.6 kcal/mol (openTECR); KEGG R01560; MetaCyc ADENODEAMIN-RXN; BiGG AAH1_1, ADA; Rhea 24408, 24409, 24410, 24411; also called Adenosine aminohydrolase; adenosine aminohydrolase; deoxyadenosine deaminase; obsolete duplicate of rxn01137, rxn29985, rxn30598, rxn31888, rxn31940, rxn31942
rxn31940 | Adenosine deaminase | H2O + H+ + Adenosine => NH3 + Inosine | EC 3.5.4.4; dG'0 -3.5 +/- 0.6 kcal/mol (openTECR); KEGG R01560; MetaCyc ADENODEAMIN-RXN; BiGG AAH1_1, ADA; Rhea 24408, 24409, 24410, 24411; also called Adenosine aminohydrolase; adenosine aminohydrolase; deoxyadenosine deaminase; obsolete duplicate of rxn01137, rxn29985, rxn30598, rxn31888, rxn31938, rxn31942
rxn31942 | Adenosine deaminase | H2O + H+ + Adenosine => NH3 + Inosine | EC 3.5.4.4; dG'0 -3.5 +/- 0.6 kcal/mol (openTECR); KEGG R01560; MetaCyc ADENODEAMIN-RXN; BiGG AAH1_1, ADA; Rhea 24408, 24409, 24410, 24411; also called Adenosine aminohydrolase; adenosine aminohydrolase; deoxyadenosine deaminase; obsolete duplicate of rxn01137, rxn29985, rxn30598, rxn31888, rxn31938, rxn31940
rxn32203 | Deoxyadenosine aminohydrolase | H2O + H+ + Deoxyadenosine => NH3 + Deoxyinosine | EC 3.5.4.4; dG'0 -4.0 +/- 1.5 kcal/mol (dGPredictor); KEGG R02556; MetaCyc ADDALT-RXN; BiGG AAH1_2, DADA; Rhea 28190, 28191, 28192, 28193; also called Adenosine deaminase; Deoxyadenosine deaminase; obsolete duplicate of rxn01858, rxn30004, rxn30597, rxn32204
rxn32204 | Deoxyadenosine aminohydrolase | H2O + H+ + Deoxyadenosine => NH3 + Deoxyinosine | EC 3.5.4.4; dG'0 -4.0 +/- 1.5 kcal/mol (dGPredictor); KEGG R02556; MetaCyc ADDALT-RXN; BiGG AAH1_2, DADA; Rhea 28190, 28191, 28192, 28193; also called Adenosine deaminase; Deoxyadenosine deaminase; obsolete duplicate of rxn01858, rxn30004, rxn30597, rxn32203
rxn01368 | Cytidine aminohydrolase | H2O + H+ + Cytidine => NH3 + Uridine | EC 3.5.4.5; dG'0 -3.8 +/- 0.8 kcal/mol (openTECR); KEGG R01878; MetaCyc CYTIDEAM2-RXN; BiGG CDD1_1, CYTD; Rhea 16069, 16070, 16071, 16072; also called Cytidine deaminase; cytidine deaminase; cytosine nucleoside deaminase
rxn11749 | 5'-deoxy-5-fluorocytidine aminohydrolase | H2O + H+ + 5'-Deoxy-5-fluorocytidine => NH3 + Doxifluridine | EC 3.5.4.5; dG'0 -4.9 +/- 0.6 kcal/mol (eQuilibrator); KEGG R08221
rxn30003 | cytidine deaminase | H2O + H+ + Cytidine => NH3 + Uridine | EC 3.5.4.5; dG'0 -3.8 +/- 0.8 kcal/mol (openTECR); KEGG R01878; MetaCyc CYTIDEAM2-RXN; BiGG CDD1_1, CYTD; Rhea 16069, 16070, 16071, 16072; also called Cytidine aminohydrolase; cytidine aminohydrolase; cytosine nucleoside deaminase; obsolete duplicate of rxn01368, rxn33463
rxn33463 | Cytidine deaminase | H2O + H+ + Cytidine => NH3 + Uridine | EC 3.5.4.5; dG'0 -3.8 +/- 0.8 kcal/mol (openTECR); KEGG R01878; MetaCyc CYTIDEAM2-RXN; BiGG CDD1_1, CYTD; Rhea 16069, 16070, 16071, 16072; also called Cytidine aminohydrolase; cytidine aminohydrolase; cytosine nucleoside deaminase; obsolete duplicate of rxn01368, rxn30003
rxn03234 | 4-aminoimidazole aminohydrolase | NH3 + Imidazolone => H2O + Aminoimidazole | EC 3.5.4.8; KEGG R04731; MetaCyc R13-RXN; Rhea 22348, 22349, 22350, 22351; also called 4-aminoimidazole deaminase; 4-aminoimidazole hydrolase; aminoimidazolase
rxn01211 | 5,10-Methenyltetrahydrofolate 5-hydrolase (decyclizing) | H2O + 5-10-Methenyltetrahydrofolate <=> H+ + 10-Formyltetrahydrofolate | EC 3.5.4.9; dG'0 -0.4 +/- 1.3 kcal/mol (openTECR); KEGG R01655; MetaCyc METHENYLTHFCYCLOHYDRO-RXN; BiGG ADE3_3, MIS1_3, MTHFC, MTHFCm; Rhea 23700, 23701, 23702, 23703; also called 5,10-Methenyltetrahydrofolate 5-hydrolase(decyclizing); Citrovorum factor cyclodehydrase; Methenyltetrahydrofolate cyclohydrolase; cyclohydrolase
rxn24147 | RXN-6282.c | H2O + CPD-5727 <=> FORMYL-THF-GLU-N | EC 3.5.4.9; MetaCyc RXN-6282; not balanced as written (MI:C:-5/H:-7/N:-1/O:-3)
rxn30160 | Methenyltetrahydrofolate cyclohydrolase | H2O + 5-10-Methenyltetrahydrofolate <=> H+ + 10-Formyltetrahydrofolate | EC 3.5.4.9; dG'0 -0.4 +/- 1.3 kcal/mol (openTECR); KEGG R01655; MetaCyc METHENYLTHFCYCLOHYDRO-RXN; BiGG ADE3_3, MIS1_3, MTHFC, MTHFCm; Rhea 23700, 23701, 23702, 23703; also called 5,10-Methenyltetrahydrofolate 5-hydrolase (decyclizing); 5,10-Methenyltetrahydrofolate 5-hydrolase(decyclizing); 5,10-methenyltetrahydrofolate 5-hydrolase (decyclizing); Citrovorum factor cyclodehydrase; obsolete duplicate of rxn01211, rxn30730, rxn34246, rxn35246
rxn30730 | METHENYLTHFCYCLOHYDRO-RXN | H2O + 5-10-Methenyltetrahydrofolate <=> H+ + 10-Formyltetrahydrofolate | EC 3.5.4.9; dG'0 -0.4 +/- 1.3 kcal/mol (openTECR); KEGG R01655; MetaCyc METHENYLTHFCYCLOHYDRO-RXN; BiGG ADE3_3, MIS1_3, MTHFC, MTHFCm; Rhea 23700, 23701, 23702, 23703; also called 5,10-Methenyltetrahydrofolate 5-hydrolase (decyclizing); 5,10-Methenyltetrahydrofolate 5-hydrolase(decyclizing); 5,10-methenyltetrahydrofolate 5-hydrolase (decyclizing); Citrovorum factor cyclodehydrase; obsolete duplicate of rxn01211, rxn30160, rxn34246, rxn35246
rxn34053 | Methenyltetrahydrofolate cyclohydrolase | H2O + 5-Methyltetrahydrofolate => 4 H+ + 10-Formyltetrahydrofolate | EC 3.5.4.9; not balanced as written (CI:4)
rxn34246 | Methenyltetrahydrofolate cyclohydrolase | H+ + 10-Formyltetrahydrofolate <=> H2O + 5-10-Methenyltetrahydrofolate | EC 3.5.4.9; dG'0 0.4 +/- 1.3 kcal/mol (openTECR); KEGG R01655; MetaCyc METHENYLTHFCYCLOHYDRO-RXN; BiGG ADE3_3, MIS1_3, MTHFC, MTHFCm; Rhea 23700, 23701, 23702, 23703; also called 5,10-Methenyltetrahydrofolate 5-hydrolase (decyclizing); 5,10-Methenyltetrahydrofolate 5-hydrolase(decyclizing); 5,10-methenyltetrahydrofolate 5-hydrolase (decyclizing); Citrovorum factor cyclodehydrase; obsolete duplicate of rxn01211, rxn30160, rxn30730, rxn35246
rxn35246 | Methenyltetrahydrofolate cyclohydrolase | H+ + 10-Formyltetrahydrofolate <=> H2O + 5-10-Methenyltetrahydrofolate | EC 3.5.4.9; dG'0 0.4 +/- 1.3 kcal/mol (openTECR); KEGG R01655; MetaCyc METHENYLTHFCYCLOHYDRO-RXN; BiGG ADE3_3, MIS1_3, MTHFC, MTHFCm; Rhea 23700, 23701, 23702, 23703; also called 5,10-Methenyltetrahydrofolate 5-hydrolase (decyclizing); 5,10-Methenyltetrahydrofolate 5-hydrolase(decyclizing); 5,10-methenyltetrahydrofolate 5-hydrolase (decyclizing); Citrovorum factor cyclodehydrase; obsolete duplicate of rxn01211, rxn30160, rxn30730, rxn34246
rxn46254 | unnamed reaction | H2O + 5-10-METHENYL-THF-GLU-N <=> H+ + FORMYL-THF-GLU-N | EC 3.5.4.9; MetaCyc METHENYLTHFCYCLOHYDRO-RXN
rxn02024 | 2-Amino-4-hydroxypteridine aminohydrolase | H2O + Pterin <=> NH3 + Lumazine | EC 3.5.4.11; KEGG R02815; MetaCyc PTERIN-DEAMINASE-RXN; Rhea 11904, 11905, 11906, 11907; also called acrasinase; pterin deaminase
rxn01217 | dCMP aminohydrolase | H2O + H+ + dCMP => NH3 + dUMP | EC 3.5.4.12; dG'0 -6.1 +/- 0.6 kcal/mol (eQuilibrator); KEGG R01663; MetaCyc DCMP-DEAMINASE-RXN; BiGG DCD1_1, DCMPDA, DCMPDA2ir; Rhea 22924, 22925, 22926, 22927; also called Deoxycytidylate deaminase; dCMP deaminase; deoxy-CMP-deaminase; deoxycytidine monophosphate deaminase
rxn10054 | dCMP deaminase (CMP) | H2O + CMP + H+ => NH3 + UMP | EC 3.5.4.12
rxn30074 | dCMP deaminase | H2O + H+ + dCMP => NH3 + dUMP | EC 3.5.4.12; dG'0 -6.1 +/- 0.6 kcal/mol (eQuilibrator); KEGG R01663; MetaCyc DCMP-DEAMINASE-RXN; BiGG DCD1_1, DCMPDA, DCMPDA2ir; Rhea 22924, 22925, 22926, 22927; also called Deoxycytidylate deaminase; dCMP aminohydrolase; deoxy-CMP-deaminase; deoxycytidine monophosphate deaminase; obsolete duplicate of rxn01217, rxn31917
rxn31917 | dCMP aminohydrolase | H2O + H+ + dCMP => NH3 + dUMP | EC 3.5.4.12; dG'0 -6.1 +/- 0.6 kcal/mol (eQuilibrator); KEGG R01663; MetaCyc DCMP-DEAMINASE-RXN; BiGG DCD1_1, DCMPDA, DCMPDA2ir; Rhea 22924, 22925, 22926, 22927; also called Deoxycytidylate deaminase; dCMP deaminase; deoxy-CMP-deaminase; deoxycytidine monophosphate deaminase; obsolete duplicate of rxn01217, rxn30074
rxn00407 | CTP aminohydrolase | H2O + CTP + H+ => NH3 + UTP | EC 3.5.4.13; dG'0 -5.2 +/- 0.6 kcal/mol (eQuilibrator); KEGG R00568; MetaCyc RXN-14118; BiGG DCTPD2; Rhea 30335, 30336, 30337, 30338; also called dCTPdeaminase
rxn01672 | dCTP aminohydrolase | H2O + H+ + dCTP <=> NH3 + dUTP | EC 3.5.4.13; dG'0 -6.0 +/- 0.7 kcal/mol (eQuilibrator); KEGG R02325; MetaCyc DCTP-DEAM-RXN; BiGG DCD1_2, DCTPD; Rhea 22680, 22681, 22682, 22683; also called 5-methyl-dCTP deaminase; Deoxycytidylate deaminase; dCTP deaminase; dCTPdeaminase
rxn30006 | dCTP deaminase | H2O + H+ + dCTP <=> NH3 + dUTP | EC 3.5.4.13; dG'0 -6.0 +/- 0.7 kcal/mol (eQuilibrator); KEGG R02325; MetaCyc DCTP-DEAM-RXN; BiGG DCD1_2, DCTPD; Rhea 22680, 22681, 22682, 22683; also called 5-methyl-dCTP deaminase; Deoxycytidylate deaminase; dCTP aminohydrolase; dCTPdeaminase; obsolete duplicate of rxn01672, rxn32477, rxn32478, rxn32481, rxn32567
rxn30308 | CTP aminohydrolase | H2O + CTP + H+ => NH3 + UTP | EC 3.5.4.13; dG'0 -5.2 +/- 0.6 kcal/mol (eQuilibrator); KEGG R00568; MetaCyc RXN-14118; BiGG DCTPD2; Rhea 30335, 30336, 30337, 30338; also called dCTPdeaminase; obsolete duplicate of rxn00407
rxn32477 | dCTP deaminase | H2O + H+ + dCTP <=> NH3 + dUTP | EC 3.5.4.13; dG'0 -6.0 +/- 0.7 kcal/mol (eQuilibrator); KEGG R02325; MetaCyc DCTP-DEAM-RXN; BiGG DCD1_2, DCTPD; Rhea 22680, 22681, 22682, 22683; also called 5-methyl-dCTP deaminase; Deoxycytidylate deaminase; dCTP aminohydrolase; dCTPdeaminase; obsolete duplicate of rxn01672, rxn30006, rxn32478, rxn32481, rxn32567
rxn32478 | dCTP deaminase | H2O + H+ + dCTP <=> NH3 + dUTP | EC 3.5.4.13; dG'0 -6.0 +/- 0.7 kcal/mol (eQuilibrator); KEGG R02325; MetaCyc DCTP-DEAM-RXN; BiGG DCD1_2, DCTPD; Rhea 22680, 22681, 22682, 22683; also called 5-methyl-dCTP deaminase; Deoxycytidylate deaminase; dCTP aminohydrolase; dCTPdeaminase; obsolete duplicate of rxn01672, rxn30006, rxn32477, rxn32481, rxn32567
rxn32481 | dCTP deaminase | H2O + H+ + dCTP <=> NH3 + dUTP | EC 3.5.4.13; dG'0 -6.0 +/- 0.7 kcal/mol (eQuilibrator); KEGG R02325; MetaCyc DCTP-DEAM-RXN; BiGG DCD1_2, DCTPD; Rhea 22680, 22681, 22682, 22683; also called 5-methyl-dCTP deaminase; Deoxycytidylate deaminase; dCTP aminohydrolase; dCTPdeaminase; obsolete duplicate of rxn01672, rxn30006, rxn32477, rxn32478, rxn32567